C530030P08Rik (MGI:MGI:2144664)
Organism: Mus musculus
Type: Gene Ontology causal activity model

Annotated activities:
- C530030P08Rik acts causally upstream of or within response to bacterium [PMID 23012479]